CDP-diacylglycerol biosynthesis III (MetaCyc pathway)

10 reactions in ModelSEED biochemistry, ordered through shared intermediates.

1. NAD + Glycerol-3-phosphate <=> NADH + H+ + Glycerone-phosphate
  sn-Glycerol-3-phosphate:NAD+ 2-oxidoreductase, rxn00611; EC 1.1.1.8, 1.1.1.94; dG'0 5.6 +/- 1.0 kcal/mol (openTECR)
2. NADP + Glycerol-3-phosphate <=> NADPH + H+ + Glycerone-phosphate
  sn-Glycerol-3-phosphate:NADP+ 2-oxidoreductase, rxn00612; EC 1.1.1.94; dG'0 5.5 +/- 1.5 kcal/mol (dGPredictor)
3. CTP + H+ + dipalmitoyl phosphatidate <=> PPi + CDP-1,2-dipalmitoylglycerol
  cytidine diphosphoglyceride pyrophosphorylase, rxn19272; EC 2.7.7.41; dG'0 -3.0 +/- 0.5 kcal/mol (eQuilibrator)
4. Glycerol-3-phosphate + NAD-P-OR-NOP <=> H+ + Glycerone-phosphate + NADH-P-OR-NOP
  glycerol phosphate dehydrogenase (nicotinamide adenine dinucleotide (phosphate)), rxn19848; EC 1.1.1.94
5. Phosphate + Acyl-[acyl-carrier protein] <=> ACP + Acyl-Phosphates
  RXN-9590.c, rxn25683; EC 2.3.1.cq
6. Glycerol-3-phosphate + Acyl-Phosphates <=> Phosphate + ACYL-SN-GLYCEROL-3P
  acyl phosphate:glycerol-3-phosphate acyltransferase, rxn25684; EC 2.3.1.-
7. Acyl-[acyl-carrier protein] + ACYL-SN-GLYCEROL-3P <=> ACP + L-PHOSPHATIDATE
  1-acylglycerol-3-phosphate O-acyltransferase, rxn16846; EC 2.3.1.51
8. CTP + H+ + L-PHOSPHATIDATE <=> PPi + CDPDIACYLGLYCEROL
  cytidine diphosphoglyceride pyrophosphorylase, rxn19270; EC 2.7.7.41
9. CTP + H+ + distearoyl phosphatidate <=> PPi + CDP-1,2-dioctadecanoylglycerol
  cytidine diphosphoglyceride pyrophosphorylase, rxn36659; EC 2.7.7.41; dG'0 -3.0 +/- 0.5 kcal/mol (eQuilibrator)
10. Glycerol-3-phosphate + Acyl-Phosphates <=> Phosphate
  unnamed reaction, rxn40861; EC 2.3.1.cr

Classes: CDP-diacylglycerol Biosynthesis; Phospholipid Biosynthesis; Fatty Acid and Lipid Biosynthesis